Chlordan
Rattus norvegicus, Comparative Toxicogenomics Database, MeSH D002706

Chlordan results in decreased expression of protein:
- Acbd3, Ace, Alb, Anxa2, Apoa1, Appl2, Armc9, Atg3, Bcr, Ca2, Cald1, Chmp5, Cldn11, Cnp, Crip1, Crp, Dbi, Dlg3, Dnaja4, Dnajb2, Enpp6, Fbln5, Fga, Fgg, Flna, Galm, Gfap, Gsn, Gstt3, H2ac25, H4C2, HBA1, Hba-a3, Hbb-b1, Hpx, Lactb2, Mag, Mapre1, Myh11, Myl12b, Myl6, Pcp4, Pfdn2, Plp1, Ppp1r14a, Ptma, Rab21, Rpl17, Rrbp1, Serpina1, Serpina3l, Slc12a2, Slc1a2, Slc4a1, Sorbs2, Tagln, Tagln2, Tpm1, Tpm2, Ttr, Vamp2, Vapa, Vat1l, Vim, Wfs1, Xrcc6 (PMID 35137321)

Chlordan results in increased expression of protein:
- Aqp4, Brk1, Cdh13, Cth, Epha4, Eps15l1, Ergic1, Fbxl20, Hk1, Hp1bp3, Hspa1a, Jup, Krt1, Krt10, Krt17, Krt2, Krt6a, Krt9, Mt3, Ppih, Ptprr, Rpl24, Shisa7, Sphk2, Vcpip1, Zzef1 (PMID 35137321)

Chlordan results in decreased expression of mRNA:
- Acly, Atp1b1, Btg1, Cited2, Dusp6, Fam107b, Fn1, Hif1a, Id2, Il18, Itgb2, Mrc1, Nup88, Oat, Pafah1b3, Ppp2r3a, Rabggtb, Rgn, Rora, Rorc, Slc34a2, Tank, Tmem19, Vasp, Washc3 (PMID 23153324)

Chlordan results in increased phosphorylation of protein:
- Mapk1, Mapk3, Rps6kb1 (PMID 35137321)
- Gja1 (PMID 11532878)

Chlordan results in increased expression of mRNA:
- Prl (PMID 12030773)
- Slc2a3 (PMID 31704469)

Chlordan results in decreased activity of protein:
- Gja1 (PMID 20510257)

Chlordan results in increased expression of mRNA alternative form:
- Hsp90aa1 (PMID 8792849)

Chlordan results in decreased secretion of protein:
- Ins1 (PMID 31923579)

Chlordan results in increased secretion of protein:
- Prl (PMID 12030773)

Interactions in context:
- [Polychlorinated Biphenyls co-treated with Dichlorodiphenyl Dichloroethylene co-treated with Dichlorodiphenyldichloroethane co-treated with DDT co-treated with Chlordan co-treated with nonachlor] inhibits the reaction [Fish Oils results in increased expression of CAT mRNA] (PMID 28659405)
- 2-(2-amino-3-methoxyphenyl)-4H-1-benzopyran-4-one inhibits the reaction [Chlordan inhibits the reaction [3,5-dihydroxyphenylglycine results in increased phosphorylation of MAPK1 protein]] (PMID 35137321)
- 2-(2-amino-3-methoxyphenyl)-4H-1-benzopyran-4-one inhibits the reaction [Chlordan results in increased phosphorylation of MAPK1 protein] (PMID 35137321)
- Chlordan inhibits the reaction [3,5-dihydroxyphenylglycine results in increased phosphorylation of MAPK1 protein] (PMID 35137321)
- Chlordan results in increased phosphorylation of and results in increased activity of MAPK1 protein (PMID 11532878)
- 2-(2-amino-3-methoxyphenyl)-4H-1-benzopyran-4-one inhibits the reaction [Chlordan inhibits the reaction [3,5-dihydroxyphenylglycine results in increased phosphorylation of MAPK3 protein]] (PMID 35137321)
- 2-(2-amino-3-methoxyphenyl)-4H-1-benzopyran-4-one inhibits the reaction [Chlordan results in increased phosphorylation of MAPK3 protein] (PMID 35137321)
- Chlordan inhibits the reaction [3,5-dihydroxyphenylglycine results in increased phosphorylation of MAPK3 protein] (PMID 35137321)
- Chlordan results in increased phosphorylation of and results in increased activity of MAPK3 protein (PMID 11532878)
- 2-(2-amino-3-methoxyphenyl)-4H-1-benzopyran-4-one inhibits the reaction [Chlordan results in increased phosphorylation of RPS6KB1 protein] (PMID 35137321)
- [Polychlorinated Biphenyls co-treated with Dichlorodiphenyl Dichloroethylene co-treated with Dichlorodiphenyldichloroethane co-treated with DDT co-treated with Chlordan co-treated with nonachlor] inhibits the reaction [Fish Oils results in increased expression of SOD1 mRNA] (PMID 28659405)

Effects on cell and tissue processes:
- Chlordan inhibits the reaction [3,5-dihydroxyphenylglycine results in increased activation of protein kinase B activity], in Hippocampus (PMID 35137321)
- 2-(2-amino-3-methoxyphenyl)-4H-1-benzopyran-4-one inhibits the reaction [Chlordan inhibits the reaction [[[2-Amino-5-phosphonovalerate co-treated with Picrotoxin] affects response to electrical stimulus] which results in decreased AMPA selective glutamate receptor signaling pathway]], in Hippocampus (PMID 35137321)
- Chlordan inhibits the reaction [[[2-Amino-5-phosphonovalerate co-treated with Picrotoxin] affects response to electrical stimulus] which results in decreased AMPA selective glutamate receptor signaling pathway], in Hippocampus (PMID 35137321)
- Chlordan results in decreased cell population proliferation, in Sertoli Cells, Cell Line, Transformed (PMID 31704469)
- Chlordan results in decreased cellular metabolic process, in Sertoli Cells, Cell Line, Transformed (PMID 31704469)
- Chlordan results in increased cytolysis, in Sertoli Cells, Cell Line, Transformed (PMID 31704469)
- [Polychlorinated Biphenyls co-treated with Dichlorodiphenyl Dichloroethylene co-treated with Dichlorodiphenyldichloroethane co-treated with DDT co-treated with Chlordan co-treated with nonachlor] inhibits the reaction [[Fish Oils results in decreased DNA modification] which results in decreased abundance of 8-Hydroxy-2'-Deoxyguanosine], in Serum (PMID 28659405)
- Chlordan results in increased glucose catabolic process, in Sertoli Cells, Cell Line, Transformed (PMID 31704469)
- Chlordan affects glucose import, in Muscle Fibers, Skeletal, Cell Line (PMID 31923579)
- [Chlordan affects glucose import] which results in decreased uptake of 2-(N-(7-nitrobenz-2-oxa-1,3-diazol-4-yl)amino)-2-deoxyglucose, in Muscle Fibers, Skeletal, Cell Line (PMID 31923579)
- INS1 protein affects the reaction [[Chlordan affects glucose import] which results in decreased uptake of 2-(N-(7-nitrobenz-2-oxa-1,3-diazol-4-yl)amino)-2-deoxyglucose], in Muscle Fibers, Skeletal, Cell Line (PMID 31923579)
- Chlordan results in increased lactate biosynthetic process, in Sertoli Cells, Cell Line, Transformed (PMID 31704469)
- [Chlordan results in increased lactate biosynthetic process] which results in increased abundance of Lactic Acid, in Sertoli Cells, Cell Line, Transformed (PMID 31704469)
- Chlordan inhibits the reaction [[[2-Amino-5-phosphonovalerate co-treated with Picrotoxin] affects response to electrical stimulus] which results in increased negative regulation of excitatory postsynaptic potential], in Hippocampus (PMID 35137321)
- Chlordan results in increased negative regulation of multicellular organism growth, in Body Regions (PMID 35137321)
- [Polychlorinated Biphenyls co-treated with Dichlorodiphenyl Dichloroethylene co-treated with Dichlorodiphenyldichloroethane co-treated with DDT co-treated with Chlordan co-treated with nonachlor] inhibits the reaction [Fish Oils results in decreased positive regulation of epithelial cell proliferation], in Colon, Intestinal Mucosa (PMID 28659405)
- Chlordan inhibits the reaction [[[2-Amino-5-phosphonovalerate co-treated with Picrotoxin] affects response to electrical stimulus] which results in increased positive regulation of long-term synaptic depression], in Hippocampus (PMID 35137321)
- Chlordan inhibits the reaction [3,5-dihydroxyphenylglycine results in increased positive regulation of translation], in Hippocampus (PMID 35137321)
- Chlordan results in increased pyruvate biosynthetic process, in Sertoli Cells, Cell Line, Transformed (PMID 31704469)
- [Chlordan results in increased pyruvate biosynthetic process] which results in increased abundance of Pyruvic Acid, in Sertoli Cells, Cell Line, Transformed (PMID 31704469)
- Chlordan affects reactive nitrogen species metabolic process, in Muscle Fibers, Skeletal, Cell Line (PMID 31923579)
- [Chlordan affects reactive nitrogen species metabolic process] which results in decreased abundance of Nitric Oxide, in Muscle Fibers, Skeletal, Cell Line (PMID 31923579)
- Chlordan affects reactive oxygen species metabolic process, in Muscle Fibers, Skeletal, Cell Line, Intracellular Space (PMID 31923579)
- Chlordan affects reactive oxygen species metabolic process, in Insulin-Secreting Cells, Cell Line, Intracellular Space (PMID 31923579)
- [Chlordan affects reactive oxygen species metabolic process] which results in increased abundance of Reactive Oxygen Species, in Muscle Fibers, Skeletal, Cell Line, Intracellular Space (PMID 31923579)
- [Chlordan affects reactive oxygen species metabolic process] which results in increased abundance of Reactive Oxygen Species, in Insulin-Secreting Cells, Cell Line, Intracellular Space (PMID 31923579)
- 2-(2-amino-3-methoxyphenyl)-4H-1-benzopyran-4-one inhibits the reaction [Chlordan inhibits the reaction [[2-Amino-5-phosphonovalerate co-treated with Picrotoxin] affects response to electrical stimulus]], in Hippocampus (PMID 35137321)
- Chlordan inhibits the reaction [[2-Amino-5-phosphonovalerate co-treated with Picrotoxin] affects response to electrical stimulus], in Hippocampus (PMID 35137321)
- [Polychlorinated Biphenyls co-treated with Dichlorodiphenyl Dichloroethylene co-treated with Dichlorodiphenyldichloroethane co-treated with DDT co-treated with Chlordan co-treated with nonachlor] results in decreased response to lipid, in Colon, Intestinal Mucosa (PMID 28659405)
- [[Polychlorinated Biphenyls co-treated with Dichlorodiphenyl Dichloroethylene co-treated with Dichlorodiphenyldichloroethane co-treated with DDT co-treated with Chlordan co-treated with nonachlor] results in decreased response to lipid] which results in decreased susceptibility to Fish Oils, in Colon, Intestinal Mucosa (PMID 28659405)
- Chlordan results in decreased social behavior, in Body Regions (PMID 35137321)
- Chlordan affects superoxide anion generation, in Muscle Fibers, Skeletal, Cell Line (PMID 31923579)
- [Chlordan affects superoxide anion generation] which affects the abundance of Peroxynitrous Acid, in Muscle Fibers, Skeletal, Cell Line (PMID 31923579)
